Relations of Homo sapiens STK11IP in PhosphoSitePlus, through Pathway Commons

STK11IP has its phosphorylation controlled by MTOR [PMID 22115753, 22617229, 23749302, 24719451, 27184836, 27251275 and 1 more].